# Lipids (part 2 of 6)
KEGG BRITE hierarchy br08002

[FA Fatty acyls]
    C00411 Sinapoyl-CoA
    C02611 (E,E)-Piperoyl-CoA
    C12450 Pseudoecgonyl-CoA
    C01894 Biotinyl-CoA
    C16336 trans-2-Enoyl-OPC4-CoA
    C16332 trans-2-Enoyl-OPC6-CoA
    C16328 trans-2-Enoyl-OPC8-CoA
  FA0706 Fatty acyl ACPs
    C03939 Acetyl-[acp]
    C05745 Butanoyl-[acp]
    C05749 Hexanoyl-[acp]
    C05752 Octanoyl-[acp]
    C05755 Decanoyl-[acp]
    C05223 Dodecanoyl-[acp]
    C05761 Tetradecanoyl-[acp]
    C05764 Hexadecanoyl-[acp]
    C04088 Octadecanoyl-[acp]
    C04246 (2E)-Butenoyl-[acp]
    C05748 (2E)-Hexenoyl-[acp]
    C05751 (2E)-Octenoyl-[acp]
    C05754 (2E)-Decenoyl-[acp]
    C04180 (3Z)-Decenoyl-[acp]
    C05758 (2E)-Dodecenoyl-[acp]
    C05760 (2E)-Tetradecenoyl-[acp]
    C05763 (2E)-Hexadecenoyl-[acp]
    C21114 (4Z)-Hexadec-4-enoyl-[acp]
    C21115 (6Z)-Hexadec-6-enoyl-[acp]
    C16520 (9Z)-Hexadec-9-enoyl-[acp]
    C01203 (9Z)-Octadecenoyl-[acp]
    C16160 (9Z,12Z)-Octadecadienoyl-[acp]
    C16161 (9Z,12Z,15Z)-Octadecatrienoyl-[acp]
    C04618 (3R)-3-Hydroxybutanoyl-[acp]
    C05747 (3R)-3-Hydroxyhexanoyl-[acp]
    C04620 (3R)-3-Hydroxyoctanoyl-[acp]
    C04619 (3R)-3-Hydroxydecanoyl-[acp]
    C05757 (3R)-3-Hydroxydodecanoyl-[acp]
    C04688 (3R)-3-Hydroxytetradecanoyl-[acp]
    C04633 (3R)-3-Hydroxyhexadecanoyl-[acp]
    C16220 (3R)-3-Hydroxyoctadecanoyl-[acp]
    C05744 Acetoacetyl-[acp]
    C05746 3-Oxohexanoyl-[acp]
    C05750 3-Oxooctanoyl-[acp]
    C05753 3-Oxodecanoyl-[acp]
    C05756 3-Oxododecanoyl-[acp]
    C05759 3-Oxotetradecanoyl-[acp]
    C05762 3-Oxohexadecanoyl-[acp]
    C16219 3-Oxooctadecanoyl-[acp]
    C12348 3,5,7,9,11,13,15-Heptaoxo-hexadecanoyl-[acp]
    C12349 3,5,7,9,11,13,15-Heptaoxo-heptadecanoyl-[acp]
    C12350 3,5,7,9,11,13,15-Heptaoxo-octadecanoyl-[acp]
    C12351 3,5,7,9,11,13,15,17-Octaoxo-octadecanoyl-[acp]
    C12352 3,5,7,9,11,13,15,17-Octaoxo-nonadecanoyl-[acp]
    C12353 3,5,7,9,11,13,15,17-Octaoxo-eicosanoyl-[acp]
    C12354 3,5,7,9,11,13,15,17,19-Nonaoxo-eicosanoyl-[acp]
    C12355 3,5,7,9,11,13,15,17,19-Nonaoxo-henicosanoyl-[acp]
    C12356 3,5,7,9,11,13,15,17,19-Nonaoxo-docosanoyl-[acp]
    C12357 3,5,7,11,13,15-Heptaoxo-9-hydroxy-hexadecanoyl-[acp]
    C12358 3,5,7,11,13,15-Heptaoxo-9-hydroxy-heptadecanoyl-[acp]
    C12359 3,5,7,11,13,15-Heptaoxo-9-hydroxy-octadecanoyl-[acp]
    C12360 9-Hydroxy-3,5,7,11,13,15,17-octaoxo-octadecanoyl-[acp]
    C12361 9-Hydroxy-3,5,7,11,13,15,17-octaoxo-nonadecanoyl-[acp]
    C12362 9-Hydroxy-3,5,7,11,13,15,17-octaoxo-eicosanoyl-[acp]
    C12363 9-Hydroxy-3,5,7,11,13,15,17,19-nonaoxo-eicosanoyl-[acp]
    C12364 9-Hydroxy-3,5,7,11,13,15,17,19-nonaoxo-henicosanoyl-[acp]
    C12365 9-Hydroxy-3,5,7,11,13,15,17,19-nonaoxo-docosanoyl-[acp]
  FA0707 Fatty acyl carnitines
    C02571 O-Acetylcarnitine
    C02838 L-Octanoylcarnitine
    C02862 O-Butanoylcarnitine
    C02990 L-Palmitoylcarnitine
    C03017 O-Propanoylcarnitine
    C03299 O-Decanoyl-L-carnitine
  FA0708 Fatty acyl adenylates
    C13825 O-Hexanoyl-adnosine monophosphate
  FA0709 Fatty acid estolides
  FA0710 Short fatty esters
    C12293 Isoamyl formate
    C12294 Geranyl formate
    C19757 (3Z)-Hex-3-en-1-yl acetate
    C09861 Geranyl acetate
    C19238 Ethyl acrylate
    C12290 Ethyl isovalerate
    C08487 Ethyl tiglate
    C12292 Ethyl octanoate
    C08486 Ethyl (E,Z)-decadienoate
    C16995 Methyl palmitate
    C03425 Methyl oleate
    C16184 Ethyl (5Z,8Z,11Z,14Z,17Z)-icosapentaenoate
    C08453 Lachnophyllum ester
    C08446 (E)-Dehydromatricaria ester
    C08774 (Z)-Dehydromatricaria ester
FA08 Fatty amides
  FA0801 Primary amides
    C01842 Pentanamide
    C13831 Dodecanamide
    C13846 Octadecanamide
    C19670 (Z)-9-Octadecenamide
    C11106 3-Oxobutanamide
    C00248 Lipoamide
    C00579 Dihydrolipoamide
    C01136 S-Acetyldihydrolipoamide
    C04424 S-(2-Methylpropanoyl)-dihydrolipoamide
  FA0802 N-acyl amines
    C12272 N-Oleoyldopamine
    C12271 N-Arachidonyldopamine
    C19913 Phospho-anandamide
    C17827 Hydroxy-gamma-sanshool
    C06866 Capsaicin
    C16952 Dihydrocapsaicin
    C02722 N-Methylhexanamide
    C03623 N-Methyl-2-oxoglutaramic acid
    C18232 N-Formylmaleamic acid
    C05944 Pantothenol
    C10944 Isobutylphendienamide
    C08396 Anacyclin
    C12099 Asukamycin
    C12111 Manumycin A
    C06940 Deferoxamine
    C07597 Ferroxamine
  FA0803 Fatty acyl homoserine lactones
    C11837 N-Butyrylhomoserine lactone
    C21197 N-Hexanoyl-L-homoserine lactone
    C11844 N-Heptanoylhomoserine lactone
    C21199 N-Octanoyl-L-homoserine lactone
    C21198 N-(3-Oxohexanoyl)-L-homoserine lactone
    C11841 N-(3-Oxooctanoyl)homoserine lactone
    C21201 N-(3-Oxododecanoyl)-L-homoserine lactone
    C21195 N-(3-Hydroxybutanoyl)-L-homoserine lactone
    C11842 N-(3-(S)-Hydroxybutyryl)homoserine lactone
    C21200 N-3-Hydroxyoctanoyl-L-homoserine lactone
    C11845 N-(3-Hydroxy-7-cis-tetradecenoyl)homoserine lactone
    C20673 N-Isovaleryl-L-homoserine lactone
    C20677 N-(4-Coumaroyl)-L-homoserine lactone
  FA0804 N-acyl ethanolamines (endocannabinoids)
    C16512 Palmitoylethanolamide
    C11695 N-(5Z,8Z,11Z,14Z-Eicosatetraenoyl)-ethanolamine
    C13828 N-(8Z,11Z,14Z-Eicosatrienoyl)-ethanolamine
    C13829 N-(7Z,10Z,13Z,16Z-docosatetraenoyl)-ethanolamine
FA09 Fatty nitriles
  C13832 4Z,7Z,10Z-Octadecatrienenitrile
FA10 Fatty ethers
  C19827 Colneleic acid
  C16320 Colnelenic acid
  C16319 Etherolenic acid
FA11 Hydrocarbons
  C11271 n-Hexane
  C01387 n-Octane
  C08374 n-Dodecane
  C13834 n-Tridecane
  C08388 n-Pentadecane
  C01816 n-Heptadecane
  C17433 n-Tricosane
  C08384 n-Nonacosane
  C08376 n-Hentriacontane
  C08393 n-Tritriacontane
  C09666 (E)-beta-Farnesene
  C08464 1-Tridecene-3,5,7,9,11-pentayne
FA12 Oxygenated hydrocarbons
  C00207 Propan-2-one
  C02845 Butan-2-one
  C01949 Pentan-2-one
  C08380 Heptan-2-one
  C17145 Octan-3-one
  C01875 Undecan-2-one
  C08386 Nonacosan-10-one
  C08379 Hentriacontan-16-one
  C00741 2,3-Butanedione
  C15499 Pentane-2,4-dione
  C08377 Hentriacontane-14,16-dione
  C08394 Tritriacontane-16,18-dione
  C00466 3-Hydroxybutan-2-one
  C00810 (3R)-3-Hydroxybutan-2-one
  C01769 (3S)-3-Hydroxybutan-2-one
  C02948 4-Hydroxyhexan-3-one
  C20701 But-3-en-2-one
  C19263 4-Methylpentan-2-one
  C07287 6-Methyl-5-hepten-2-one
  C08451 Falcarinone
  C08445 Dehydrofalcarinone
FA13 Fatty acyl glycosides
  FA1301 Fatty acyl glycosides of mono- and disaccharides
    C08558 Tuberonic acid glucoside
    C08561 Tuliposide A
    C08570 Tuliposide B
    C04103 13-(beta-D-Glucosyloxy)docosanoic acid
    C04719 1-Hydroxy-2-(beta-D-glucosyloxy)-9,10-anthraquinone
  FA1302 Sophorolipids
    C18191 13-Sophorosyloxydocosanoic acid
  FA1303 Rhamnolipids
  FA1304 Ascarosides
  FA1300 Other Fatty acyl glycosides
FA00 Other Fatty Acyls
  C17941 2-Oxo-4-phosphonobutanoic acid
  C16345 Volicitin
  C12889 n-Decanohydroxamic acid
  C15989 (9S,10S)-10-Hydroxy-9-(phosphonooxy)octadecanoic acid
  C01255 N-(6-Aminohexanoyl)-6-aminohexanoate
  C03087 5-Acetamidopentanoate
  C12216 Mycobactin S

[GL Glycerolipids]
GL01 Monoradylglycerols
  GL0101 Monoacylglycerols
    C01885 1-acyl-sn-glycerol
    C02112 2-acyl-sn-glycerol
    C13854 1-Dodecanoyl-sn-glycerol
    C13856 2-Arachidonoyl-sn-glycerol
    C13857 1-Arachidonoyl-sn-glycerol
  GL0102 Monoalkylglycerols
    C02773 1-O-Alkyl-sn-glycerol
    C13858 1-O-Octadecyl-sn-glycerol
    C13859 1-O-Hexadecyl-sn-glycerol
    C13860 1-O-Octadec-9-enyl glycerol
    C03658 1-O-(1-Hydroxyalkyl)-sn-glycerol
  GL0103 Mono-(1Z-alkenyl)-glycerols
    C15645 1-(1-Alkenyl)-sn-glycerol
GL02 Diradylglycerols
  GL0201 Diacylglycerols
    C00165 Diacylglycerol
    C00641 1,2-Diacyl-sn-glycerol
    C03199 1,2-Didecanoyl-sn-glycerol
    C16667 1,2-Dimyristyl-sn-glycerol
    C06437 1,3-Diacyl-sn-glycerol
    C13861 1-Hexadecanoyl-2-(9Z-octadecenoyl)-sn-glycerol
  GL0202 1-alkyl,2-acylglycerols
    C03201 1-Alkyl-2-acyl-sn-glycerol
    C03820 1-Alkyl-2-acetyl-sn-glycerol
    C13862 1-O-Hexadecyl-2-(9Z-octadecenoyl)-sn-glycerol
  GL0203 Dialkylglycerols
    C13863 2,3-Di-O-phytanyl-sn-glycerol
  GL0204 1Z-alkenylacylglycerols
    C03454 1-Alkenyl-2-acyl-sn-glycerol
    C13864 1-O-(1Z-Tetradecenyl)-2-(9Z-octadecenoyl)-sn-glycerol
  GL0205 Di-glycerol tetraethers
    C13872 Caldarchaeol
  GL0206 Di-glycerol tetraether glycans
    C13874 Gentiobiosyl-caldarchaeol
  GL0207 1-acyl,2-alkylglycerols
GL03 Triradylglycerols
  GL0301 Triacylglycerols
    C00422 Triacyl-sn-glycerol
    C13870 Tributyrin
    C13044 Trioctanoyl-sn-glycerol
    C13869 1-Dodecanoyl-2-hexadecanoyl-3-octadecanoyl-sn-glycerol
  GL0302 Alkyldiacylglycerols
    C04361 1-O-Alkyl-2-acetyl-3-acyl-sn-glycerol
  GL0303 Dialkylmonoacylglycerols
  GL0304 1Z-alkenyldiacylglycerols
  GL0305 Estolides
    C13867 1,2-Di-(9Z,12Z,15Z-octadecatrienoyl)-3-(8-(2E,4Z-decadienoyloxy)-5,6-octadienoyl)-sn-glycerol
GL04 Glycosylmonoradylglycerols
  GL0401 Glycosylmonoacylglycerols
    C04315 sn-3-D-Galactosyl-sn-2-acylglycerol
  GL0402 Glycosylmonoalkylglycerols
GL05 Glycosyldiradylglycerols
  GL0501 Glycosyldiacylglycerols
    C04046 1,2-Diacyl-3-O-(beta-D-glucopyranosyl)-sn-glycerol
    C06364 1,2-Diacyl-3-O-(alpha-D-glucopyranosyl)-sn-glycerol
    C03692 1,2-Diacyl-3-O-(beta-D-galactopyranosyl)-sn-glycerol
    C06040 1,2-Diacyl-3-O-(beta-D-glucopyranosyl(1->6)-O-beta-D-glucopyranosyl)-sn-glycerol
    C20991 1,2-Diacyl-3-O-[beta-D-galactosyl-(1->6)-beta-D-galactosyl]-sn-glycerol
    C06037 1,2-Diacyl-3-O-(alpha-D-galactosyl(1->6)-O-beta-D-galactosyl)-sn-glycerol
    C06365 1,2-Diacyl-3-O-(alpha-D-glucopyranosyl(1->2)-O-alpha-D-glucopyranosyl)-sn-glycerol
    C20906 1,2-Diacyl-3-O-[alpha-D-galactopyranosyl-(1->2)-O-alpha-D-glucopyranosyl]-sn-glycerol
    C20860 1,2-Diacyl-3-O-[beta-D-glucopyranosyl-(1->6)-beta-D-glucopyranosyl-(1->6)-O-beta-D-glucopyranosyl]-sn-glycerol
    C06036 1,2-Diacyl-3-O-[alpha-D-galactopyranosyl(1->6)-O-alpha-D-galactopyranosyl(1->6)-O-beta-D-galactopyranosyl]-sn-glycerol
    C06038 1,2-Diacyl-3-O-(acyl(1->6)-O-beta-D-galactosyl)-sn-glycerol
    C13508 1,2-Diacyl-3-(6-sulfo-alpha-D-quinovosyl)-sn-glycerol
    C04872 1,2-Diacyl-3-[3-(alpha-D-N-acetylneuraminyl)-beta-D-galactosyl]-sn-glycerol
    C20897 1,2-Diacyl-3-[6''-(sn-glycero-1-phospho-)-alpha-D-kojibiosyl]-sn-glycerol
    C13871 1,2-Di-(9Z,12Z,15Z-octadecatrienoyl)-3-O-beta-D-galactosyl-sn-glycerol
    C04714 1,3-Diacyl-2-O-(alpha-D-galactosyl(1->4)-O-beta-D-galactosyl)-sn-glycerol
  GL0502 Glycosylalkylacylglycerols
    C20859 1-O-Alkyl-2-O-acyl-3-beta-galactosyl-sn-glycerol
    C20825 1-O-Alkyl-2-O-acyl-3-beta-(3'-sulfogalactosyl)-sn-glycerol
    C04909 alpha-D-Glucosyl-1,6-alpha-D-glucosyl-1,6-alpha-D-glucosyl-1,3-1-O-alkyl-2-O-acylglycerol
    C04920 6-Sulfo-alpha-D-glucosyl-1,6-alpha-D-glucosyl-1,6-alpha-D-glucosyl-1,3-1-O-alkyl-2-O-acylglycerol
  GL0503 Glycosyldialkylglycerols
GL06 Betaine monoradylglycerols
  GL0601 Betaine monoacylglycerols
  GL0602 Betaine monoalkylglycerols
GL07 Betaine diradylglycerols
  GL0701 Betaine diacylglycerols
  GL0702 Betaine alkylacylglycerols
GL00 Other Glycerolipids
  C18168 Diacylglycerylhomoserine
  C18169 Diacylglyceryl-N,N,N-trimethylhomoserine

[GP Glycerophospholipids]
GP01 Glycerophosphocholines
  GP0101 Diacylglycerophosphocholines
    C00157 1,2-Diacyl-sn-glycero-3-phosphocholine
    C01282 1-Acyl-2-oleoyl-sn-glycero-3-phosphocholine
    C03873 2-Acyl-1-linoleoyl-sn-glycero-3-phosphocholine
    C04636 1-Acyl-2-linoleoyl-sn-glycero-3-phosphocholine
    C03889 1-Palmitoyl-2-acyl-sn-glycero-3-phosphocholine
    C13875 1-Hexadecanoyl-2-(9Z-octadecenoyl)-sn-glycero-3-phosphocholine
  GP0102 1-alkyl,2-acylglycerophosphocholines
    C05208 1-Alkyl-2-arachidonyl-sn-glycero-3-phosphocholine
    C05212 2-Acyl-1-alkyl-sn-glycero-3-phosphocholine
    C04598 2-Acetyl-1-alkyl-sn-glycero-3-phosphocholine
    C13894 1-O-Hexadecyl-2-(9Z-octadecenoyl)-sn-glycero-3-phosphocholine
  GP0103 1-(1Z-alkenyl),2-acylglycerophosphocholines
    C00958 2-Acyl-1-(1-alkenyl)-sn-glycero-3-phosphocholine
    C13895 1-O-(1Z-Tetradecenyl)-2-(9Z-octadecenoyl)-sn-glycero-3-phosphocholine
  GP0104 Dialkylglycerophosphocholines
  GP0105 Monoacylglycerophosphocholines
    C03916 1-Oleoyl-sn-glycero-3-phosphocholine
    C04100 1-Linoleoyl-sn-glycero-3-phosphocholine
    C04102 1-Palmitoyl-sn-glycero-3-phosphocholine
    C04230 1-Acyl-sn-glycero-3-phosphocholine
    C04233 2-Acyl-sn-glycero-3-phosphocholine
  GP0106 Monoalkylglycerophosphocholines
    C04317 1-Alkyl-2-lyso-sn-glycero-3-phosphocholine
    C13903 1-O-Hexadecyl-lyso-sn-glycero-3-phosphocholine
  GP0107 1Z-alkenylglycerophosphocholines
    C04517 1-(1-Alkenyl)-sn-glycero-3-phosphocholine
  GP0108 1-acyl,2-alkylglycerophosphocholines
GP02 Glycerophosphoethanolamines
  GP0201 Diacylglycerophosphoethanolamines
    C00350 1-Acyl-2-acyl-sn-glycero-3-phosphoethanolamine
    C13877 1-Hexadecanoyl-2-(9Z-octadecenoyl)-sn-glycero-3-phosphoethanolamine
    C21480 1-Octadecanoyl-2-(5Z,8Z,11Z,14Z-eicosatetraenoyl)-sn-glycero-3-phosphoethanolamine
    C21481 1-Octadecanoyl-2-(7Z,10Z,13Z,16Z-docosatetraenoyl)-sn-glycero-3-phosphoethanolamine
  GP0202 1-alkyl,2-acylglycerophosphoethanolamines
    C04475 2-Acyl-1-alkyl-sn-glycero-3-phosphoethanolamine
    C05210 1-Alkyl-2-arachidonyl-sn-glycero-3-phosphoethanolamine
  GP0203 1-(1Z-alkenyl),2-acylglycerophosphoethanolamines
    C04756 2-Acyl-1-(1-alkenyl)-sn-glycero-3-phosphoethanolamine
  GP0204 Dialkylglycerophosphoethanolamines
  GP0205 Monoacylglycerophosphoethanolamines
    C04438 1-Acyl-sn-glycero-3-phosphoethanolamine
    C05973 2-Acyl-sn-glycero-3-phosphoethanolamine
    C21484 1-Octadecanoyl-sn-glycero-3-phosphoethanolamine
  GP0206 Monoalkylglycerophosphoethanolamines
    C04476 1-Alkyl-sn-glycero-3-phosphoethanolamine
    C05209 1-Alkyl-2-lyso-sn-glycero-3-phosphoethanolamine
  GP0207 1Z-alkenylglycerophosphoethanolamines
    C04635 1-(1-Alkenyl)-sn-glycero-3-phosphoethanolamine
  GP0208 1-acyl,2-alkylglycerophosphoethanolamines
GP03 Glycerophosphoserines
  GP0301 Diacylglycerophosphoserines
    C02737 1,2-Diacyl-sn-glycerol 3-phospho-L-serine
    C13880 1-Hexadecanoyl-2-(9Z-octadecenoyl)-sn-glycero-3-phosphoserine
  GP0302 1-alkyl,2-acylglycerophosphoserines
  GP0303 1-(1Z-alkenyl),2-acylglycerophosphoserines
  GP0304 Dialkylglycerophosphoserines
  GP0305 Monoacylglycerophosphoserines
    C18125 1-Acyl-sn-glycero-3-phosphoserine
    C05974 2-Acyl-sn-glycero-3-phosphoserine
  GP0306 Monoalkylglycerophosphoserines
  GP0307 1Z-alkenylglycerophosphoserines
GP04 Glycerophosphoglycerols
  GP0401 Diacylglycerophosphoglycerols
    C13883 1-Hexadecanoyl-2-(9Z-octadecenoyl)-sn-glycero-3-phospho-sn-glycerol
  GP0402 1-alkyl,2-acylglycerophosphoglycerols
  GP0403 1-(1Z-alkenyl),2-acylglycerophosphoglycerols
  GP0404 Dialkylglycerophosphoglycerols
  GP0405 Monoacylglycerophosphoglycerols
    C18126 1-Acyl-sn-glycero-3-phosphoglycerol
  GP0406 Monoalkylglycerophosphoglycerols
  GP0407 1Z-alkenylglycerophosphoglycerols
  GP0408 Diacylglycerophosphodiradylglycerols
  GP0409 Diacylglycerophosphomonoradylglycerols
    C05976 Aminoacyl-phosphatidylglycerol
  GP0410 Monoacylglycerophosphomonoradylglycerols
  GP0411 1-acyl,2-alkylglycerophosphoglycerols
GP05 Glycerophosphoglycerophosphates
  GP0501 Diacylglycerophosphoglycerophosphates
    C03892 1,2-Diacyl-sn-glycero-3-phospho-sn-glycerol 3'-phosphate
    C13885 1-Hexadecanoyl-2-(9Z-octadecenoyl)-sn-glycero-3-phospho-sn-glycerol 3'-phosphate
  GP0502 1-alkyl,2-acylglycerophosphoglycerophosphates
  GP0503 1-(1Z-alkenyl),2-acylglycerophosphoglycerophosphates
  GP0504 Dialkylglycerophosphoglycerophosphates
  GP0505 Monoacylglycerophosphoglycerophosphates
  GP0506 Monoalkylglycerophosphoglycerophosphates
  GP0507 1Z-alkenylglycerophosphoglycerophosphates
GP06 Glycerophosphoinositols
  GP0601 Diacylglycerophosphoinositols
    C01194 1,2-Diacyl-sn-glycero-3-phosphoinositol
    C13888 1-Hexadecanoyl-2-(9Z-octadecenoyl)-sn-glycero-3-phospho-1'-myo-inositol
  GP0602 1-alkyl,2-acylglycerophosphoinositols
  GP0603 1-(1Z-alkenyl),2-acylglycerophosphoinositols
  GP0604 Dialkylglycerophosphoinositols
  GP0605 Monoacylglycerophosphoinositols
    C03819 1-Acyl-sn-glycero-3-phosphoinositol
    C22400 2-Acyl-sn-glycero-3-phospho-1D-myo-inositol
  GP0606 Monoalkylglycerophosphoinositols
  GP0607 1Z-alkenylglycerophosphoinositols
GP07 Glycerophosphoinositol monophosphates
  GP0701 Diacylglycerophosphoinositol monophosphates
    C01277 1,2-Diacyl-sn-glycero-3-phospho-(1'-myo-inositol-4'-phosphate)
    C04021 1,2-Diacyl-sn-glycero-3-phospho-(1'-inositol-4'-phosphate)
    C04549 1,2-Diacyl-sn-glycero-3-phospho-(1'-myo-inositol-3'-phosphate)
    C11557 1,2-Diacyl-sn-glycero-3-phospho-(1'-myo-inositol-5'-phosphate)
  GP0702 1-alkyl,2-acylglycerophosphoinositol monophosphates
  GP0703 1-(1Z-alkenyl),2-acylglycerophosphoinositol monophosphates
  GP0704 Dialkylglycerophosphoinositol monophosphates
  GP0705 Monoacylglycerophosphoinositol monophosphates
  GP0706 Monoalkylglycerophosphoinositol monophosphates
  GP0707 1Z-alkenylglycerophosphoinositol monophosphates
GP08 Glycerophosphoinositol bisphosphates
  GP0801 Diacylglycerophosphoinositol bisphosphates
    C04637 1,2-Diacyl-sn-glycero-3-phospho-(1'-myo-inositol-4',5'-bisphosphate)
    C11554 1,2-Diacyl-sn-glycero-3-phospho-(1'-myo-inositol-3',4'-bisphosphate)
    C11556 1,2-Diacyl-sn-glycero-3-phospho-(1'-myo-inositol-3',5'-bisphosphate)
  GP0802 1-alkyl,2-acylglycerophosphoinositol bisphosphates
  GP0803 1-(1Z-alkenyl),2-acylglycerophosphoinositol bisphosphates
  GP0804 Monoacylglycerophosphoinositol bisphosphates
  GP0805 Monoalkylglycerophosphoinositol bisphosphates
  GP0806 1Z-alkenylglycerophosphoinositol bisphosphates
GP09 Glycerophosphoinositol trisphosphates
  GP0901 Diacylglycerophosphoinositol trisphosphates
    C05981 1,2-Diacyl-sn-glycero-3-phospho-(1'-myo-inositol-3',4',5'-bisphosphate)
  GP0902 1-alkyl,2-acylglycerophosphoinositol trisphosphates
  GP0903 1-(1Z-alkenyl),2-acylglycerophosphoinositol trisphosphates
  GP0904 Monoacylglycerophosphoinositol trisphosphates
  GP0905 Monoalkylglycerophosphoinositol trisphosphates
  GP0906 1Z-alkenylglycerophosphoinositol trisphosphates
GP10 Glycerophosphates
  GP1001 Diacylglycerophosphates
    C00416 1,2-Diacyl-sn-glycerol 3-phosphate
    C13889 1-Hexadecanoyl-2-(9Z-octadecenoyl)-sn-glycero-3-phosphate
  GP1002 1-alkyl,2-acylglycerophosphates
    C05977 1-Alkyl-2-acyl-sn-glycerol 3-phosphate
    C01264 1-Alkyl-2-acetyl-sn-glycerol 3-phosphate
  GP1003 1-(1Z-alkenyl),2-acylglycerophosphates
    C15647 2-Acyl-1-(1-alkenyl)-sn-glycero-3-phosphate
  GP1004 Dialkylglycerophosphates
  GP1005 Monoacylglycerophosphates
    C00681 1-Acyl-sn-glycerol 3-phosphate
    C03974 2-Acyl-sn-glycerol 3-phosphate
    C04036 1-Hexadecanoyl-sn-glycero-3-phosphate
  GP1006 Monoalkylglycerophosphates
    C03968 1-Alkyl-sn-glycerol 3-phosphate
    C04590 sn-3-O-(Geranylgeranyl)glycerol 1-phosphate
  GP1007 1Z-alkenylglycerophosphates
    C15646 1-(1-Alkenyl)-sn-glycero-3-phosphate
GP11 Glyceropyrophosphates
  GP1101 Diacylglyceropyrophosphates
    C19776 1,2-Diacyl-sn-glycerol 3-pyrophosphate
    C13890 1-Hexadecanoyl-2-(9Z-octadecenoyl)-sn-glycero-3-pyrophosphate
  GP1102 Monoacylglyceropyrophosphates
GP12 Glycerophosphoglycerophosphoglycerols
  GP1201 Diacylglycerophosphoglycerophosphodiradylglycerols
    C05980 1',3'-Bis(1,2-diacyl-sn-glycero-3-phospho)-sn-glycerol
  GP1202 Diacylglycerophosphoglycerophosphomonoradylglycerols
    C18129 Monolysocardiolipin
  GP1203 1-alkyl,2-acylglycerophosphoglycerophosphodiradylglycerols
  GP1204 1-alkyl,2-acylglycerophosphoglycerophosphomonoradylglycerols
  GP1205 1-(1Z-alkenyl),2-acylglycerophosphoglycerophosphodiradylglycerols
  GP1206 1-(1Z-alkenyl),2-acylglycerophosphoglycerophosphomonoradylglycerols
  GP1207 Monoacylglycerophosphoglycerophosphomonoradylglycerols
  GP1208 Monoalkylglycerophosphoglycerophosphodiradylglycerols
  GP1209 Monoalkylglycerophosphoglycerophosphomonoradylglycerols
  GP1210 1Z-alkenylglycerophosphoglycerophosphodiradylglycerols
  GP1211 1Z-alkenylglycerophosphoglycerophosphomonoradylglycerols
  GP1212 Dialkylglycerophosphoglycerophosphodiradylglycerols
  GP1213 Dialkylglycerophosphoglycerophosphomonoradylglycerols
GP13 CDP-Glycerols
  GP1301 CDP-diacylglycerols
    C00269 CDP-1,2-diacylglycerol
    C13891 CDP-1,2-didodecanoyl-sn-glycerol
    C13892 CDP-1-hexadecanoyl-2-(9Z-octadecenoyl)-sn-glycerol
  GP1302 CDP-1-alkyl,2-acylglycerols
  GP1303 CDP-1-(1Z-alkenyl),2-acylglycerols
  GP1304 CDP-Dialkylglycerols
    C18059 CDP-2,3-bis-(O-geranylgeranyl)-sn-glycerol
  GP1305 CDP-Monoacylglycerols
    C02255 CDP-acylglycerol
  GP1306 CDP-Monoalkylglycerols
  GP1307 CDP-1Z-alkenylglycerols
GP14 Glycosylglycerophospholipids
  GP1401 Diacylglycosylglycerophospholipids
  GP1402 1-alkyl,2-acylglycosylglycerophospholipids
  GP1403 1-(1Z-alkenyl),2-acylglycosylglycerophospholipids
  GP1404 Monoacylglycosylglycerophospholipids
  GP1405 Monoalkylglycosylglycerophospholipids
  GP1406 1Z-alkenylglycosylglycerophospholipids
  GP1407 Dialkylglycosylglycerophospholipids
GP15 Glycerophosphoinositolglycans
  GP1501 Diacylglycerophosphoinositolglycans
    C01288 N-Acetyl-D-glucosaminylphosphatidylinositol
    C04248 6-(alpha-D-Glucosaminyl)-1-phosphatidyl-1D-myo-inositol
    C21606 2-O-alpha-D-Mannosyl-1-phosphatidyl-1D-myo-inositol
    C21607 2,6-Di-O-alpha-D-mannosyl-1-phosphatidyl-1D-myo-inositol
    C21608 2-O-(6-O-Acyl-alpha-D-mannosyl)-6-O-alpha-D-mannosyl-1-phosphatidyl-1D-myo-inositol
    C21609 2-O-(6-O-Acyl-alpha-D-mannosyl)-1-phosphatidyl-1D-myo-inositol
  GP1502 1-alkyl,2-acylglycerophosphoinositolglycans
  GP1503 1-(1Z-alkenyl),2-acylglycerophosphoinositolglycans
  GP1504 Monoacylglycerophosphoinositolglycans
  GP1505 Monoalkylglycerophosphoinositolglycans
  GP1506 1Z-alkenylglycerophosphoinositolglycans
  GP1507 Dialkylglycerophosphoinositolglycans
GP16 Glycerophosphonocholines
  GP1601 Diacylglycerophosphonocholines
    C05676 Diacylglycerophosphonocholine
    C13876 1-Hexadecanoyl-2-(9Z-octadecenoyl)-sn-glycero-3-phosphonocholine
  GP1602 1-alkyl,2-acylglycerophosphonocholines
  GP1603 1-(1Z-alkenyl),2-acylglycerophosphonocholines
  GP1604 Dialkylglycerophosphonocholines
  GP1605 Monoacylglycerophosphonocholines
  GP1606 Monoalkylglycerophosphonocholines
  GP1607 1Z-alkenylglycerophosphonocholines
GP17 Glycerophosphonoethanolamines
  GP1701 Diacylglycerophosphonoethanolamines
    C05675 Diacylglycerophosphonoethanolamine
    C13878 1-Hexadecanoyl-2-(9Z-octadecenoyl)-sn-glycero-3-phosphonoethanolamine
  GP1702 1-alkyl,2-acylglycerophosphonoethanolamines
  GP1703 1-(1Z-alkenyl),2-acylglycerophosphonoethanolamines
  GP1704 Dialkylglycerophosphonoethanolamines
  GP1705 Monoacylglycerophosphonoethanolamines
  GP1706 Monoalkylglycerophosphonoethanolamines
  GP1707 1Z-alkenylglycerophosphonoethanolamines
GP18 Di-glycerol tetraether phospholipids (caldarchaeols)
  C13896 sn-Caldarchaeo-1-phosphoethanolamine
GP19 Glycerol-nonitol tetraether phospholipids
  C13897 sn-Caldito-1-phosphoethanolamine
GP20 Oxidized glycerophospholipids
  GP2001 Oxidized glycerophosphocholines
    C04792 1-Acyl-2-[(S)-12-hydroxyoleoyl]-sn-glycero-3-phosphocholine
    C21019 1-Acyl-2-[(12R)-12-hydroxyoleoyl]-sn-glycero-3-phosphocholine
    C13898 1-Palmitoyl-2-(5-hydroxy-8-oxo-6-octenedioyl)-sn-glycero-3-phosphocholine
    C13900 1-Palmitoyl-2-(5-keto-6-octenedioyl)-sn-glycero-3-phosphocholine
    C13901 1-Palmitoyl-2-(5-hydroxy-8-oxo-6-octenoyl)-sn-glycero-3-phosphocholine
    C13902 1-Palmitoyl-2-(5-keto-8-oxo-6-octenoyl)-sn-glycero-3-phosphocholine
  GP2002 Oxidized glycerophosphoethanolamines
    C21482 1-Octadecanoyl-2-(15S-hydroxy-5Z,8Z,11Z,13E-eicosatetraenoyl)-sn-glycero-3-phosphoethanolamine
    C21483 1-Octadecanoyl-2-(15S-hydroperoxy-5Z,8Z,11Z,13E-eicosatetraenoyl)-sn-glycero-3-phosphoethanolamine
  GP2003 Oxidized Cardiolipins
  GP2004 Oxidized glycerophosphoserines
  GP2005 Oxidized glycerophosphoinositols
  GP2006 Oxidized glycerophosphates
  GP2007 Oxidized glycerophosphoglycerols
GP21 Glycerophosphoethanolamine glycans
  GP2101 Diacylglycerophosphoethanolamine glycans
  GP2102 1-alkyl,2-acylglycerophosphoethanolamine glycans
  GP2103 1-(1Z-alkenyl),2-acylglycerophosphoethanolamine glycans
  GP2104 Dialkylglycerophosphoethanolamine glycans
  GP2105 Monoacylglycerophosphoethanolamine glycans
  GP2106 Monoalkylglycerophosphoethanolamine glycans
  GP2107 1Z-alkenylglycerophosphoethanolamine glycans
  GP2108 1-acyl,2-alkylglycerophosphoethanolamine glycans
GP00 Other Glycerophospholipids
  C01192 Palmitoylglycerone phosphate

[SP Sphingolipids]
SP01 Sphingoid bases
  SP0101 Sphing-4-enines (Sphingosines)
    C00319 Sphing-4-enine
    C06121 3-Ketosphingosine
  SP0102 Sphinganines
    C00836 Sphinganine
    C02934 3-Dehydrosphinganine
  SP0103 4-Hydroxysphinganines (Phytosphingosines)
    C12144 4-D-Hydroxysphinganine
  SP0104 Sphingoid base homologs and variants
    C13915 Hexadecasphinganine
  SP0105 Sphingoid base 1-phosphates
    C01120 Sphinganine 1-phosphate
    C06124 Sphingosine 1-phosphate
  SP0106 Lysosphingomyelins and lysoglycosphingolipids
    C03640 Sphingosyl-phosphocholine
  SP0107 N-methylated sphingoid bases
    C13914 N,N-Dimethylsphing-4-enine
  SP0108 Sphingoid base analogs
    C01747 Psychosine
    C03858 D-Glucosyldihydrosphingosine
    C19914 Myriocin
    C19241 Fumonisin B1
    C19242 Fumonisin B2
    C10167 (+)-Prosopinine
SP02 Ceramides
  SP0201 N-acylsphingosines (ceramides)
    C00195 N-Acylsphingosine
    C13916 N-(Tetradecanoyl)-sphing-4-enine
  SP0202 N-acylsphinganines (dihydroceramides)
    C12126 N-Acylsphinganine
  SP0203 N-acyl-4-hydroxysphinganines (phytoceramides)
    C12145 N-Acyl-4-hydroxysphinganine
  SP0204 Acylceramides
    C13918 N-(30-(9Z,12Z-octadecadienoyloxy)-tricontanoyl)-sphing-4-enine
  SP0205 Ceramide 1-phosphates
    C02960 Ceramide 1-phosphate
  SP0206 1-deoxyceramides
  SP0207 1-deoxymethylceramides
SP03 Phosphosphingolipids
  SP0301 Ceramide phosphocholines (sphingomyelins)
    C00550 Sphingomyelin
  SP0302 Ceramide phosphoethanolamines
    C06062 Ceramide phosphoethanolamine
  SP0303 Ceramide phosphoinositols
SP04 Phosphonosphingolipids
  C05681 Ceramide 2-aminoethylphosphonate
SP05 Neutral glycosphingolipids
  SP0501 Simple Glc series
    G10238 Glc-beta1->1'Cer (GlcCer)
    G00092 Gal-beta1->4Glc-beta1->1'Cer (LacCer)
    G11121 Gal-beta1->1'Cer (GalCer)
    G00597 Man-beta1->4Glc-beta1->1'Cer
  SP0502 Galalpha1-4Galbeta1-4Glc- (Globo series)
    G00093 Gal-alpha1->4Gal-beta1->4Glc-beta1->1'Cer (Gb3Cer)
    G00094 GalNAc-beta1->3Gal-alpha1->4Gal-beta1->4Glc-beta1->1'Cer (Gb4Cer)
    G00095 GalNAc-alpha1->3GalNAc-beta1->3Gal-alpha1->4Gal-beta1->4Glc-beta1->1'Cer
    G00096 GalNAc-beta1->3GalNAc-beta1->3Gal-alpha1->4Gal-beta1->4Glc-beta1->1'Cer
    G00097 Gal-beta1->3GalNAc-beta1->3Gal-alpha1->4Gal-beta1->4Glc-beta1->1'Cer
    G00102 Gal-beta1->3(GlcNAc-beta1->6)GalNAc-beta1->3Gal-alpha1->4Gal-beta1->4Glc-beta1->1'Cer
    G00103 Gal-beta1->3(Gal-beta1->4GlcNAc-beta1->6)GalNAc-beta1->3Gal-alpha1->4Gal-beta1->4Glc-beta1->1'Cer
    G00104 Gal-beta1->4(Fuc-alpha1->3)GlcNAc-beta1->6(Gal-beta1->3)GalNAc-beta1->3Gal-alpha1->4Gal-beta1->4Glc-beta1->1'Cer
    G00099 Fuc-alpha1->2Gal-beta1->3GalNAc-beta1->3Gal-alpha1->4Gal-beta1->4Glc-beta1->1'Cer
    G00105 Gal-alpha1->3Gal-alpha1->4Gal-beta1->4Glc-beta1->1'Cer
    G00106 Gal-alpha1->3Gal-alpha1->3Gal-alpha1->4Gal-beta1->4Glc-beta1->1'Cer
    G00107 Gal-alpha1->3Gal-alpha1->3Gal-alpha1->3Gal-alpha1->4Gal-beta1->4Glc-beta1->1'Cer
    G11492 Gal-alpha1->4GalNAc-beta1->3Gal-alpha1->4Gal-beta1->4Glc-beta1->1'Cer
    G13080 GalNAc-beta1->3Gal-alpha1->4GalNAc-beta1->3Gal-alpha1->4Gal-beta1->4Glc-beta1->1'Cer
    G13081 Gal-alpha1->4GalNAc-beta1->3Gal-alpha1->4GalNAc-beta1->3Gal-alpha1->4Gal-beta1->4Glc-beta1->1'Cer
    G00474 GalNAc-alpha1->3(Fuc-alpha1->2)Gal-beta1->3GalNAc-beta1->3Gal-alpha1->4Gal-beta1->4Glc-beta1->1'Cer
    G01172 GalNAc-beta1->3Gal-alpha1->3Gal-alpha1->4Gal-beta1->4Glc-beta1->1'Cer
    G01987 GlcNAc-beta1->3Gal-alpha1->4Gal-beta1->4Glc-beta1->1'Cer
    G04995 GalNAc-alpha1->3GalNAc-beta1->3(Gal-beta-1->3GalNAc-beta1->4)Gal-alpha1->4Gal-beta1->4Glc-beta1->1'Cer
    G01952 Fuc-alpha1->2Gal-alpha1->3Gal-alpha1->4Gal-beta1->4Glc-beta1->1'Cer
    G04765 GalNAc-alpha1->3GalNAc-beta1->3(Fuc-alpha1->2Gal-beta1->3GalNAc-beta1->4)Gal-alpha1->4Gal-beta1->4Glc-beta1->1'Cer
    G02865 Gal-alpha1->3Gal-alpha1->3Gal-alpha1->3Gal-alpha1->3Gal-alpha1->4Gal-beta1->4Glc-beta1->1'Cer
  SP0503 GalNAcbeta1-4Galbeta1-4Glc- (Ganglio series)
    G00123 GalNAc-beta1->4LacCer (GA2)
    G00124 Gal-beta1->3GalNAc-beta1->4LacCer (GA1)
    G01167 GalNAc-beta1->4Gal-beta1->3GalNAc-beta1->4LacCer
    G00476 Fuc-alpha1->2Gal-beta1->3GalNAc-beta1->4LacCer
    G01188 GalNAc-beta1->4(GlcNAc-beta1->3)LacCer
    G05559 GalNAc-beta1->4(Gal-alpha1->3Gal-beta1->4GlcNAc-beta1->3)LacCer
  SP0504 Galbeta1-3GlcNAcbeta1-3Galbeta1-4Glc- (Lacto series)
    G00036 GlcNAc-beta1->3Gal-beta1->4Glc-beta1->1'Cer (Lac3Cer)
    G00037 Gal-beta1->3GlcNAc-beta-1->3Gal-beta1->4Glc-beta1->1'Cer (Lc4Cer)
    G00046 Fuc-alpha1->4(Gal-beta1->3)GlcNAc-beta1->3LacCer
    G00044 Fuc-alpha1->2Gal-beta1->3GlcNAc-beta1->3LacCer (Type 1H)
    G00039 Gal-alpha1->3(Fuc-alpha1->2)Gal-beta1->3GlcNAc-beta1->3LacCer (Type 1B)
    G00042 GalNAc-alpha1->3(Fuc-alpha1->2)Gal-beta1->3GlcNAc-beta1->3LacCer (Type 1A)
    G00040 Fuc-alpha1->4(Gal-alpha1->3(Fuc-alpha1->2)Gal-beta1->3)GlcNAc-beta1->3LacCer
    G00043 Fuc-alpha1->4(GalNAc-alpha1->3(Fuc-alpha1->2)Gal-beta1->3)GlcNAc-beta1->3LacCer
    G00045 Fuc-alpha1->4(Fuc-alpha1->2Gal-beta1->3)GlcNAc-beta1->3LacCer
    G02912 Gal-beta1->3GlcNAc-beta1->3Gal-beta1->3GlcNAc-beta1->3Gal-beta1->4Glc-beta1->1'Cer
    G00038 Gal-alpha1->3Gal-beta1->3GlcNAc-beta1->3LacCer
    G01469 Gal-beta1->3GalNAc-beta1->3Gal-beta1->4Glc-beta1->1'Cer
  SP0505 Galbeta1-4GlcNAcbeta1-3Galbeta1-4Glc- (Neolacto series)
    G00050 Gal-beta1->4GlcNAc-beta1->3Gal-beta1->4Glc-beta1->1'Cer (nLcCer)
